Propanil
Anguilla anguilla, Comparative Toxicogenomics Database, MeSH D011411

Propanil affects the activity of protein:
- GGT1, GPT (PMID 18973941)
